INSIG1: innate immunity interactions
Curated in InnateDB. Organism: Homo sapiens.

INSIG1 interacts with ELAVL1 (physical association; INSIG1 rna). anti bait coimmunoprecipitation, epithelial cell, cervical cancer cell line, PMID 19322201